CXCL14: innate immunity interactions
Curated in InnateDB. Organism: Homo sapiens.

Cleavage reaction involving PRTN3 and CXCL14 (protein cleavage; PRTN3 as enzyme, CXCL14 as enzyme target). protease assay, PMID 25964486
TRIM23 interacts with CXCL14 (physical association). two hybrid, PMID 25416956